Possible Homo sapiens genes, matched automatically to the figure's text: ELF4

Caption: CPD45 (also known as FHY3) regulates the expression of many genes and is an important regulator of chloroplast division, the far red-light signaling pathway, circadian rhythm, and other biological processes. Arrows indicate genes that are directly regulated by FHY3/CPD45 and the pathways in which they are involved, dotted arrows indicate possible pathways that remain to be confirmed, and dotted lines represent unknown components or factors and steps not indicated.
Paper: Arabidopsis FHY3/CPD45 regulates far-red light signaling and chloroplast division in parallel. Ning Chang, et al. Sci Rep. 2015;5:9612. PMC4397536, F7
Pathway figure: Arabidopsis FHY3/CPD45 regulates far-red light signaling and chloroplast division in parallel
